1,2-di-(9Z-octadecenoyl)-sn-glycero-3-phosphoethanolamine + 1,2-dihexadecanoyl-sn-glycero-3-phosphocholine = N-hexadecanoyl-1,2-di-(9Z-octadecenoyl)-sn-glycero-3-phosphoethanolamine + 2-hexadecanoyl-sn-glycero-3-phosphocholine + H(+)
Rhea reaction RHEA:45172

Left side:
- 1,2-di-(9Z-octadecenoyl)-sn-glycero-3-phosphoethanolamine [1,2-dioleoyl-sn-glycero-3-phosphoethanolamine zwitterion]: CHEBI:74986; formula C41H78NO8P, charge 0; SMILES CCCCCCCC/C=C\CCCCCCCC(=O)OC[C@H](COP(=O)([O-])OCC[NH3+])OC(=O)CCCCCCC/C=C\CCCCCCCC
- 1,2-dihexadecanoyl-sn-glycero-3-phosphocholine: CHEBI:72999; formula C40H80NO8P, charge 0; SMILES CCCCCCCCCCCCCCCC(=O)OC[C@H](COP(=O)([O-])OCC[N+](C)(C)C)OC(=O)CCCCCCCCCCCCCCC
Right side:
- N-hexadecanoyl-1,2-di-(9Z-octadecenoyl)-sn-glycero-3-phosphoethanolamine [N-palmitoyl-1,2-dioleoyl-sn-glycero-3-phosphoethanolamine(1−)]: CHEBI:78097; formula C57H107NO9P, charge -1; SMILES CCCCCCCC/C=C\CCCCCCCC(=O)OC[C@H](COP(=O)([O-])OCCNC(=O)CCCCCCCCCCCCCCC)OC(=O)CCCCCCC/C=C\CCCCCCCC
- 2-hexadecanoyl-sn-glycero-3-phosphocholine [2-palmitoyl-sn-glycero-3-phosphocholine]: CHEBI:76078; formula C24H50NO7P, charge 0; SMILES CCCCCCCCCCCCCCCC(=O)O[C@H](CO)COP(=O)([O-])OCC[N+](C)(C)C
- H(+) [hydron]: CHEBI:15378; formula H, charge 1; SMILES [H+]
Reaction SMILES (left to right): CCCCCCCC/C=C\CCCCCCCC(=O)OC[C@H](COP(=O)([O-])OCC[NH3+])OC(=O)CCCCCCC/C=C\CCCCCCCC.CCCCCCCCCCCCCCCC(=O)OC[C@H](COP(=O)([O-])OCC[N+](C)(C)C)OC(=O)CCCCCCCCCCCCCCC>>CCCCCCCC/C=C\CCCCCCCC(=O)OC[C@H](COP(=O)([O-])OCCNC(=O)CCCCCCCCCCCCCCC)OC(=O)CCCCCCC/C=C\CCCCCCCC.CCCCCCCCCCCCCCCC(=O)O[C@H](CO)COP(=O)([O-])OCC[N+](C)(C)C.[H+]
Status: approved, chemically balanced.
Specific form of: 1,2-di-(9Z-octadecenoyl)-sn-glycero-3-phosphoethanolamine + 1,2-dihexadecanoyl-sn-glycero-3-phosphocholine = hexadecanoyl-sn-glycero-3-phosphocholine + N-hexadecanoyl-1,2-di-(9Z-octadecenoyl)-sn-glycero-3-phosphoethanolamine + H(+) (RHEA:41360); a 1,2-diacyl-sn-glycero-3-phosphoethanolamine + a 1,2-diacyl-sn-glycero-3-phosphocholine = an N-acyl-1,2-diacyl-sn-glycero-3-phosphoethanolamine + a 2-acyl-sn-glycero-3-phosphocholine + H(+) (RHEA:45188)

Enzymes curated in Swiss-Prot (6 proteins, 3 organisms):
- Homo sapiens (Human): PLA2G4E, Cytosolic phospholipase A2 epsilon (Q3MJ16; physiological direction left-to-right; experimental; PMID:29447909, PMID:30517655); PLAAT5, Phospholipase A and acyltransferase 5 (Q96KN8; physiological direction left-to-right; experimental; PMID:19000777, PMID:22825852); PLAAT2, Phospholipase A and acyltransferase 2 (Q9NWW9; physiological direction left-to-right; experimental; PMID:19615464)
- Mus musculus (Mouse): Pla2g4e, Cytosolic phospholipase A2 epsilon (Q50L42; physiological direction left-to-right; experimental; PMID:27399000, PMID:29447909); Plaat5, Phospholipase A and acyltransferase 5 (Q9CPX5; physiological direction left-to-right; experimental; PMID:19000777)
- Rattus norvegicus (Rat): Plaat5, Phospholipase A and acyltransferase 5 (Q4KLN5; physiological direction left-to-right; experimental; PMID:17158102)

Literature: PMID:27399000, PMID:17158102, PMID:19615464, PMID:19000777
